Causal activity model. Organism: Danio rerio.

1. DNA-binding transcription factor binding, enabled by sufu [biological aspect of ancestor, evidence: GO_REF:0000033, GO_REF:0000043]
   input: glis3 [PMID 31797737]
   directly regulates step 2 (glis3 DNA-binding transcription factor activity, RNA polymerase II-specific) [direct assay: PMID 31797737]
2. DNA-binding transcription factor activity, RNA polymerase II-specific, enabled by glis3 [biological aspect of ancestor: GO_REF:0000033]
   part of: smoothened signaling pathway (part of thyroid gland development) [PMID 31797737]

Gene products: glis3, sufu

Model: ZDB-PUB-191206-9 enabled by glis3 Drer